Organism: Bos taurus
Type: enzyme
EC: 3.1.3.16, 3.1.3.48
General function: Signal transduction mechanisms
Specific function: Inactivates MAPK1 and MAPK3 which leads to dephosphorylation of heat shock factor protein 4 and a reduction in its DNA-binding activity.

Associated metabolites:
L-Tyrosine; Phosphate

Protein: Dual specificity protein phosphatase 26 (gene DUSP26, UniProt Q17QJ3, BMDBP00160)